MNXR184047: reaction in the MetaNetX namespace

Reaction: L-homocysteine + 2 Oxidized-ferredoxins + H2O = hydrogen sulfide + 3 H(+) + L-aspartate 4-semialdehyde + 2 Reduced-ferredoxins
Mass and charge balanced.
Compounds:
- L-homocysteine (MNXM123; chebi:58199), C4H9NO2S, charge 0, SMILES [NH3+][C@@H](CCS)C(=O)[O-]
- Oxidized-ferredoxins (MNXM588581; seedM:cpd27757), Fe2S2*8, charge 6, SMILES [*][*][Fe+3]1([*][*])S[Fe+3]([*][*])([*][*])S1
- H2O (WATER; mnx:WATER), H2O, charge 0, SMILES [H]O[H]
- hydrogen sulfide (MNXM1366460; chebi:29919), HS, charge -1, SMILES [H][S-]
- H(+) (MNXM1; mnx:PROTON), H, charge 1, SMILES [H+]
- L-aspartate 4-semialdehyde (MNXM361; chebi:537519), C4H7NO3, charge 0, SMILES [NH3+][C@@H](CC=O)C(=O)[O-]
- Reduced-ferredoxins (MNXM681091; seedM:cpd28082), Fe2S2*8, charge 5, SMILES [*][*][Fe+2]1([*][*])S[Fe+3]([*][*])([*][*])S1
EC numbers: 2.8.1.m

The same reaction in each source database:
- ModelSEED rxn41427: 3 H+ + H2S + L-Aspartate4-semialdehyde + 2 Reduced-ferredoxins = H2O + Homocysteine + 2 Oxidized-ferredoxins
